Undecaprenyl phosphate alpha-L-Ara4FN (cpd14877) in ModelSEED biochemistry

formula C61H99NO8P, charge -1, mass 1004.0; SMILES CC(C)=CCC/C(C)=C/CC/C(C)=C/CC/C(C)=C\CC/C(C)=C\CC/C(C)=C\CC/C(C)=C\CC/C(C)=C\CC/C(C)=C\CC/C(C)=C\CC/C(C)=C\COP(=O)([O-])O[C@@H]1OC[C@H](NC=O)[C@H](O)[C@H]1O; InChIKey KDTATMYQJZYGGT-CRHUQJHVSA-M

Synonyms: 4-Deoxy-4-formamido-alpha-L-arabinopyranosyl ditrans,octacis-undecaprenyl phosphate; 4-deoxy-4-formamido-1-O-({[(2Z,6Z,10Z,14Z,18Z,22Z,26Z,30Z,34E,38E)-3,7,11,15,19,23,27,31,35,39,43-undecamethyltetratetraconta-2,6,10,14,18,22,26,30,34,38,42-undecaen-1-yl]oxy}phosphinato)-alpha-L-arabinopyranose; 4-deoxy-4-formamido-alpha-L-arabinopyranosyl di-trans,octa-cis-undecaprenyl phosphate; 4-deoxy-4-formamido-alpha-L-arabinopyranosyl di-trans,poly-cis-undecaprenyl phosphate(1-); 4-deoxy-4-formamido-alpha-L-arabinopyranosyl di-trans-poly-cis-undecaprenyl phosphate anion; 4-deoxy-4-formamido-alpha-L-arabinopyranosyl ditrans,octacis-undecaprenyl phosphate; 4-deoxy-4-formamido-alpha-L-arabinopyranosyl undecaprenyl phosphate; 4-deoxy-4-formamido-alpha-L-arabinopyranosyl undecaprenyl phosphate anion

KEGG C16156; MetaCyc CPD0-888; ChEBI 58909

Formed in:
- Undecaprenylphosphate + UDP-L-Ara4FN <=> UDP + Undecaprenyl phosphate alpha-L-Ara4FN (rxn07476, EC 2.4.2.-, 2.7.8.30)
- UDP-L-Ara4FN + di-trans,poly-cis-Undecaprenyl phosphate <=> UDP + Undecaprenyl phosphate alpha-L-Ara4FN (rxn26064, EC 2.4.2.53, 2.7.8.30)
Consumed in:
- H2O + Undecaprenyl phosphate alpha-L-Ara4FN => Formate + Undecaprenyl phosphate alpha-L-Ara4N (rxn07477, EC 3.5.1.-)